PKB
Mus musculus, iPTMnet

Note: the organism is that of the substrates

Substrates (phosphorylation sites) (3):
- Bad (BCL2-associated agonist of cell death): S112 (UniProt); S136 (UniProt); S155 (UniProt); PMID 10611223, 11717309
- Cgas (cyclic GMP-AMP synthase): S291 (UniProt); PMID 26440888
- Dll1 (delta like canonical Notch ligand 1): S693 (UniProt); PMID 24449764
